Pathway figure: Simplified model showing the interaction of DES1/ with the core  signaling pathway in guard cells
Paper: Hydrogen Sulfide Generated by l-Cysteine Desulfhydrase Acts Upstream of Nitric Oxide to Modulate Abscisic Acid-Dependent Stomatal Closure. Denise Scuffi, et al. Plant Physiol. 2014 Dec;166(4):2065-2076. PMC4256879, F9

Caption: Simplified model showing the interaction of DES1/ with the core signaling pathway in guard cells. enters in the guard cells through ATP-binding cassette transporters. Once in the guard cells, it binds to the PYR/PYL/RCAR receptor (Rc). The PYL/PYR/RCAR receptor binds the clade A PP2C inhibiting its phosphatase activity and, through it, releases the SnRKs protein kinases and the signaling elements downward. DES1 is up-regulated by , releasing , which increases endogenous via nitrate reductase (NR) activity. might regulate the binding of ABI1 to the PYR/PYL/RCAR receptor and through the downstream response. Arrow lines indicate activation, blunt lines indicate inhibition, dashed red lines indicate cross talk proposed in this work (hypothetical), gray lines indicate already published. K+, Potassium uptake; A–, anion efflux; ABRE, -responsive element transcription factors.
